# PCDHA1
Organism: Homo sapiens
Identifier: Q9Y5I3
Protein name: Protocadherin alpha-1

Regulation collected from pathway and interaction resources:
PCDHA1 (Protocadherin alpha-1) acts on PCDHA1 [CellChatDB; PMID 32694982, 35253643]
Binding partners, no direction known: CRK [DOMINO, SPIKE; PMID 17474147]

Intercellular roles and location: adhesion, cell adhesion, cell surface, cell surface ligand, extracellular, intracellular, plasma membrane, plasma membrane transmembrane, receptor, secreted, transmembrane